A KEGG ortholog group

Functional classification:
  KEGG Orthology (KO) > Brite Hierarchies > Protein families: metabolism > Peptidases and inhibitors
  KEGG Orthology (KO) > Brite Hierarchies > Protein families: genetic information processing > Ubiquitin system
  Enzymes > 3. Hydrolases > 3.4  Acting on peptide bonds (peptidases) > 3.4.19  Omega peptidases > 3.4.19.12  ubiquitinyl hydrolase 1
  Peptidases and inhibitors > Cysteine peptidases > Family C19: ubiquitin-specific protease family
  Ubiquitin system > Deubiquitinating enzyme (DUB) > Ubiquitin-specific proteases (UBPs) > UBP/USP

Name of this ortholog: ubiquitin carboxyl-terminal hydrolase 43
KEGG ortholog K11856
Symbol: USP43
EC: 3.4.19.12

Genes in model organisms:
  Homo sapiens (human): USP43
  Mus musculus (house mouse): Usp43
  Rattus norvegicus (rat): Usp43
  Danio rerio (zebrafish): usp43b, usp43a

Cross-references:
  GO: 0004843

References:
  Reyes-Turcu FE et al. Regulation and cellular roles of ubiquitin-specific deubiquitinating enzymes. Annu Rev Biochem 78:363-97 (2009) doi:10.1146/annurev.biochem.78.082307.091526
